plekhg5a (ZFIN:ZDB-GENE-060503-766)
Organism: Danio rerio
Type: Gene Ontology causal activity model

Annotated activities:
- plekhg5a acts causally upstream of or within blood vessel endothelial cell migration [mutant phenotype: PMID 18824598]
- plekhg5a acts causally upstream of or within gastrulation [mutant phenotype: PMID 20811643]
- plekhg5a acts causally upstream of or within angiogenesis [genetic interaction: PMID 18824598]